# HrcA - Clostridia-3

Organism: Clostridia-3
Source: RegPrecise 3
Regulator type: Transcription factor
Regulation mode: repressor
Genomes: Dorea formicigenerans ATCC 27755 (10 genes); Dorea longicatena DSM 13814 (13 genes); Clostridium scindens ATCC 35704 (9 genes); Ruminococcus gnavus ATCC 29149 (11 genes); Clostridium bolteae ATCC BAA-613 (11 genes); Ruminococcus lactaris ATCC 29176 (9 genes); Bryantella formatexigens DSM 14469 (8 genes); Bacteroides pectinophilus ATCC 43243 (9 genes); Clostridium nexile DSM 1787 (7 genes); Eubacterium rectale ATCC 33656 (16 genes); Eubacterium eligens ATCC 27750 (9 genes); Roseburia intestinalis L1-82 (8 genes); Blautia hansenii DSM 20583 (7 genes); Clostridiales bacterium 1_7_47_FAA (9 genes)
Most common sites: TTAGCACTCACCTCTTGACAGTGCTAA, TTAGCACTCACCCCTTGACAGTGCTAA, TTAGCACTCGCTATTGACGAGTGCTAA, TCAGCACTCTCTTTTGTTGAGTGCTAA, TTAGCACTCTCTTTTTATGAGTGCTAA, TTAGCACTCGATATGAACGAGTGCTAA

Regulated gene orthologs, most conserved first:
- groES (Heat shock protein 60 family co-chaperone GroES): 14 of 14 genomes (DORFOR_00902, DORLON_01664, CLOSCI_00049, RUMGNA_02096, CLOBOL_06802, RUMLAC_02470, BRYFOR_04762, BACPEC_01132, CLONEX_00415, EUBREC_2271, EUBELI_00519, ROSINTL182_02484, BLAHAN_00278, Cbac1_010100016738)
- groEL (Heat shock protein 60 family chaperone GroEL): 14 of 14 genomes (DORFOR_00901, DORLON_01663, CLOSCI_00050, RUMGNA_02097, CLOBOL_06801, RUMLAC_02471, BRYFOR_04763, BACPEC_01131, CLONEX_00414, EUBREC_2270, EUBELI_00520, ROSINTL182_02483, BLAHAN_00277, Cbac1_010100016743)
- hrcA (heat-inducible transcription repressor HrcA): 14 of 14 genomes (DORFOR_00808, DORLON_01874, CLOSCI_01188, RUMGNA_00418, CLOBOL_02018, RUMLAC_02656, BRYFOR_00981, BACPEC_00937, CLONEX_00290, EUBREC_1909, EUBELI_01362, ROSINTL182_03539, BLAHAN_00302, Cbac1_010100002312)
- htpG (Heat shock chaperone protein 90): 13 of 14 genomes (DORFOR_02548, DORLON_02814, RUMGNA_00155, CLOBOL_06029, RUMLAC_00300, BRYFOR_02916, BACPEC_00901, CLONEX_03837, EUBREC_1573, EUBELI_01321, ROSINTL182_03168, BLAHAN_03125, Cbac1_010100019775)
- hsp20 (Heat shock protein Hsp20): 13 of 14 genomes (DORFOR_00449, DORLON_02510, CLOSCI_04021, RUMGNA_00923, CLOBOL_03574, RUMLAC_01519, BRYFOR_02574, BACPEC_02725, CLONEX_03691, EUBREC_2855, EUBELI_20272, ROSINTL182_00166, Cbac1_010100004682)
- grpE (Heat shock protein GrpE): 13 of 14 genomes (DORFOR_00807, DORLON_01873, CLOSCI_01189, RUMGNA_00416, CLOBOL_02017, RUMLAC_02655, BRYFOR_00982, BACPEC_00936, EUBREC_1908, EUBELI_01361, ROSINTL182_03540, BLAHAN_00301, Cbac1_010100002307)
- dnaK (Chaperone protein DnaK): 12 of 14 genomes (DORFOR_00806, DORLON_01872, CLOSCI_01190, RUMGNA_00415, CLOBOL_02016, RUMLAC_02654, BRYFOR_00983, BACPEC_00935, EUBREC_1906, EUBELI_01360, BLAHAN_00300, Cbac1_010100002302)
- clpB (ATP-dependent Clp protease ATP-binding subunit ClpB): 11 of 14 genomes (DORFOR_02181, DORLON_02511, CLOSCI_02798, RUMGNA_00181, CLOBOL_01718, RUMLAC_01141, CLONEX_03685, EUBREC_2562, EUBELI_01260, ROSINTL182_02758, Cbac1_010100022827)
- dnaJ (Chaperone protein DnaJ): 11 of 14 genomes (DORFOR_00805, DORLON_01871, CLOSCI_01191, RUMGNA_00414, CLOBOL_02015, RUMLAC_02653, BACPEC_00934, EUBREC_1905, EUBELI_01359, BLAHAN_00299, Cbac1_010100002297)
- dnaJ2 (Chaperone protein DnaJ): 4 of 14 genomes (DORLON_02780, RUMGNA_00924, CLONEX_03690, EUBREC_2854)

Biological process: Heat shock response
Effector: Heat shock
Regulator family: HrcA
